withaferin A
Mus musculus, Comparative Toxicogenomics Database, MeSH C009684

Withaferin A results in increased expression of protein:
- Cat, Hmox1, Prdx2, Sod2 (PMID 36716864)
- Cdh1 (PMID 39613173)

Withaferin A results in decreased expression of protein:
- Cdh2, Mmp2, Mmp9, Nedd9, Snai1 (PMID 39613173)

Withaferin A results in increased phosphorylation of protein:
- Mapk1, Mapk3, Nfe2l2 (PMID 36716864)
- Vim (PMID 39613173)

Withaferin A results in decreased activity of protein:
- Tnf (PMID 20438634)

Interactions in context:
- withaferin A promotes the reaction [Ethanol results in decreased expression of ACACA mRNA] (PMID 34995708)
- withaferin A inhibits the reaction [Elements, Radioactive results in increased activity of CASP3 protein] (PMID 36716864)
- withaferin A inhibits the reaction [Ethanol results in decreased expression of CPT1C mRNA] (PMID 34995708)
- withaferin A promotes the reaction [Ethanol results in decreased expression of EHHADH mRNA] (PMID 34995708)
- withaferin A inhibits the reaction [Ethanol results in increased expression of FASN mRNA] (PMID 34995708)
- withaferin A inhibits the reaction [Ethanol results in increased expression of GCLC mRNA] (PMID 34995708)
- withaferin A inhibits the reaction [Ethanol results in increased expression of GPT protein] (PMID 34995708)
- withaferin A inhibits the reaction [NEDD9 protein binds to VIM protein] (PMID 39613173)
- [withaferin A results in increased phosphorylation of VIM protein] inhibits the reaction [NEDD9 protein binds to VIM protein] (PMID 39613173)
- withaferin A inhibits the reaction [Ethanol results in increased expression of NQO1 mRNA] (PMID 34995708)
- withaferin A inhibits the reaction [Lipopolysaccharides results in increased expression of PTGS2 mRNA] (PMID 21396905)
- withaferin A inhibits the reaction [[Lipopolysaccharides results in increased expression of PTGS2 protein] which results in increased chemical synthesis of Dinoprostone] (PMID 21396905)
- withaferin A inhibits the reaction [Ethanol results in increased expression of SREBF1 mRNA] (PMID 34995708)
- withaferin A inhibits the reaction [Ethanol results in increased expression of SREBF2 mRNA] (PMID 34995708)
- withaferin A inhibits the reaction [Lipopolysaccharides results in increased phosphorylation of and results in increased localization of and results in increased activity of STAT1 protein] (PMID 21396905)
- withaferin A inhibits the reaction [Lipopolysaccharides results in increased phosphorylation of and results in increased activity of STAT3 protein] (PMID 21396905)
- withaferin A inhibits the reaction [Lipopolysaccharides results in increased secretion of TNF protein] (PMID 37467946)

Effects on cell and tissue processes:
- withaferin A inhibits the reaction [Elements, Radioactive results in increased apoptotic process], in Lymphocytes (PMID 36716864)
- Tretinoin inhibits the reaction [withaferin A inhibits the reaction [Elements, Radioactive results in increased cell death]], in Lymphocytes (PMID 36716864)
- withaferin A inhibits the reaction [Elements, Radioactive results in increased cell death], in Lymphocytes (PMID 36716864)
- withaferin A inhibits the reaction [Elements, Radioactive results in increased cell death], in Bone Marrow (PMID 36716864)
- withaferin A results in decreased cell growth, in Skin, Cell Line, Tumor (PMID 39613173)
- withaferin A results in decreased cell migration, in Skin, Cell Line, Tumor (PMID 39613173)
- withaferin A results in decreased cell redox homeostasis, in Lymphocytes (PMID 36716864)
- withaferin A inhibits the reaction [Ethanol results in decreased cellular metabolic process], in Hepatocytes, Cells, Cultured (PMID 34995708)
- withaferin A results in decreased cellular metabolic process, in RAW 264.7 Cells (PMID 37467946)
- withaferin A inhibits the reaction [Ethanol affects lipid droplet formation], in Liver (PMID 34995708)
- withaferin A inhibits the reaction [Ethanol results in increased lipid droplet formation], in Hepatocytes, Cells, Cultured (PMID 34995708)
- withaferin A inhibits the reaction [Elements, Radioactive results in decreased regulation of removal of superoxide radicals], in Lymphocytes (PMID 36716864)
- withaferin A results in increased regulation of removal of superoxide radicals, in Lymphocytes (PMID 36716864)
- withaferin A inhibits the reaction [[Ethanol affects triglyceride metabolic process] which results in increased abundance of Triglycerides], in Liver (PMID 34995708)
